Translation of respiratory syncytial virus mRNAs

Organism: Homo sapiens
Source: Reactome R-HSA-9828721

The 10 subgenomic mRNAs of human respiratory syncytial virus A (hRSV A) are translated into 11 proteins. Except for the M2 mRNA, each mRNA encodes one distinct protein. The two overlapping open reading frames (ORFs) of the M2 mRNA encode proteins M2-1 and M2-2. The M2-1 product of the M2 gene is a transcription processivity factor, while the M2-2 product of the M2 gene is a nonstructural protein that regulates the switch between transcription and genome replication. The N mRNA encodes the nucleoprotein, which forms decameric and hendecameric rings around which viral genomic RNA is packaged. The L and P mRNAs encode the large polymerase subunit and the phosphoprotein polymerase cofactor subunit, respectively, of the RNA-dependent RNA polymerase complex (RdRP). The SH, G, and F mRNAs encode three proteins that are embedded in the viral envelope: small hydrophobic protein, attachment protein, and fusion protein, respectively. The secreted isoform of G protein (sG), involved in mediation of immune evasion, and the truncated form of SH (SHt), are translated from G mRNA and SH mRNA, respectively, through the usage of an alternative start codon. The NS1 and NS2 genes encode nonstructural proteins that function together to inhibit apoptosis and interferon response in infected cells. For review, please refer to Battles and McLellan 2019.
References, PMID: 30723301

Parent pathway: Respiratory syncytial virus (RSV) genome replication, transcription and translation

Steps (the source gives no order):

(1) M mRNA is translated into protein M
m7G(5')pppAm-capped,polyadenylated M mRNA (KT992094) => Nascent M
Takes place in: cytosol
M mRNA is translated into nascent M (matrix) protein (Huang and Wertz 1983; Venkatesan et al. 1983) of 256 amino acids and predicted molecular weight of ~29 kDa (Satake and Venkatesan 1984).
Where:
  m7G(5')pppAm-capped,polyadenylated M mRNA (KT992094): with 5'-end (N7-methyl 5'-triphospho-guanosine)-(2'-O-methyl-adenosine)(2−) residue at 3253, poly (A) tail [cytosol] at 4210
References, PMID: 6699948, 6572388, 6682456
Follows, from another pathway: Polyadenylation of respiratory syncytial virus subgenomic positive-sense mRNAs (in Respiratory syncytial virus genome transcription)
Leads on, in another pathway, to: M forms a homodimer (in Maturation of hRSV A proteins)

(2) M2 mRNA is translated into protein M2-2
m7G(5')pppAm-capped,polyadenylated M2 mRNA (KT992094) => M2-2
Takes place in: cytosol
Human respiratory syncytial virus (hRSV) M2 gene contains two overlapping open reading frames. Ribosomes translate the second ORF to the M2-2 protein after departing from the first ORF. This coupled translation depends on a coding region in the mRNA containing a high degree of secondary structure, directing the ribosome back onto the start codon of the second ORF (Ahmadian et al, 2000; Gould & Easton, 2005; Gould & Easton, 2007)
Where:
  m7G(5')pppAm-capped,polyadenylated M2 mRNA (KT992094): with poly (A) tail [cytosol] at 8558, 5'-end (N7-methyl 5'-triphospho-guanosine)-(2'-O-methyl-adenosine)(2−) residue at 7598
References, PMID: 15784616, 17522208, 10835365
Follows, from another pathway: Polyadenylation of respiratory syncytial virus subgenomic positive-sense mRNAs (in Respiratory syncytial virus genome transcription)

(3) G mRNA is translated into nascent secreted G protein
m7G(5')pppAm-capped,polyadenylated G mRNA (KT992094) [cytosol] => Gs [endoplasmic reticulum membrane]
Human respiratory syncytial virus (hRSV) glycoprotein (G) mRNA contains two initiation codons (AUG) (Roberts et al. 1994). When translation is started from the second AUG (located at position 48 relative to the first initiation codon), the resulting soluble G protein variant sG of 251 amino acids possesses a partial transmembrane domain (Hendricks et al, 1987; Hendricks et al, 1988; Roberts et al. 1994; reviewed in Anderson et al. 2021).
Where:
  m7G(5')pppAm-capped,polyadenylated G mRNA (KT992094): with 5'-end (N7-methyl 5'-triphospho-guanosine)-(2'-O-methyl-adenosine)(2−) residue at 4674, poly (A) tail [cytosol] at 5596
References, PMID: 3373568, 34372490, 8207828, 3585282
Follows, from another pathway: Polyadenylation of respiratory syncytial virus subgenomic positive-sense mRNAs (in Respiratory syncytial virus genome transcription)
Leads on, in another pathway, to: Nascent sG localizes to ER lumen, gets glycosylated (in Maturation of hRSV A proteins)

(4) N mRNA is translated into protein N
m7G(5')pppAm-capped,polyadenylated N mRNA (KT992094) => Nascent N
Takes place in: cytosol
N mRNA is translated into nascent N (nucleoprotein) protein (Huang and Wertz 1983; Venkatesan et al. 1983) of 391 amino acids (Collins et al. 1985) and a molecular weight of ~42 kDa (Huang and Wertz 1983, Collins et al. 1985).
Where:
  m7G(5')pppAm-capped,polyadenylated N mRNA (KT992094): with poly (A) tail [cytosol] at 2328, 5'-end (N7-methyl 5'-triphospho-guanosine)-(2'-O-methyl-adenosine)(2−) residue at 1126
References, PMID: 3839952, 6572388, 6682456
Follows, from another pathway: Polyadenylation of respiratory syncytial virus subgenomic positive-sense mRNAs (in Respiratory syncytial virus genome transcription)
Leads on, in another pathway, to: Nascent N is phosphorylated (in Maturation of hRSV A proteins)

(5) M2 mRNA is translated into protein M2-1
m7G(5')pppAm-capped,polyadenylated M2 mRNA (KT992094) => Nascent M2-1
Takes place in: cytosol
The M2 gene of human respiratory syncytial virus (hRSV) contains two overlapping open reading frames. Both ORFs are transcribed and translated into small proteins (M2-1, M2-2) that have functions in virus replication (Collins et al, 1996; Ahmadian et al, 1999).
References, PMID: 8552680, 10466798
Follows, from another pathway: Polyadenylation of respiratory syncytial virus subgenomic positive-sense mRNAs (in Respiratory syncytial virus genome transcription)
Leads on, in another pathway, to: Nascent M2-1 binds Zn2+ (in Maturation of hRSV A proteins)

(6) L mRNA is translated into protein L
m7G(5')pppAm-capped,polyadenylated L mRNA (KT992094) => Nascent L
Takes place in: cytosol
L mRNA of ~7.5 kb is translated into the L protein of ~200 kDa that serves as the catalytic subunit of the viral RNA-dependent RNA polymerase (RdRP) complex (Collins et al. 1984, Huang et al. 1985).
Where:
  m7G(5')pppAm-capped,polyadenylated L mRNA (KT992094): with 5'-end (N7-methyl 5'-triphospho-guanosine)-(2'-O-methyl-adenosine)(2−) residue at 8491, poly (A) tail [cytosol] at 15068
References, PMID: 6546401, 3993233
Follows, from another pathway: Polyadenylation of respiratory syncytial virus subgenomic positive-sense mRNAs (in Respiratory syncytial virus genome transcription)
Leads on, in another pathway, to: Protein P tetramer binds protein L (in Maturation of hRSV A proteins); Nascent L binds Mg2+ (in Maturation of hRSV A proteins)

(7) SH mRNA is translated into protein SH
m7G(5')pppAm-capped,polyadenylated SH mRNA (KT992094) [cytosol] => SH0 [endoplasmic reticulum membrane]
The SH mRNA of the respiratory syncytial virus (RSV) contains two translation initiation codons. Translation from the initiation codon closer to the 5' terminus of the SH mRNA produces small hydrophobic (SH) protein, the predominant translation product (Olmstedt and Collins 1989). Based on a pulse-chase study, SH protein is synthesized on the rough endoplasmic reticulum (ER) and the nascent protein localizes at the ER membrane (Olmstedt and Collins 1989). SH protein is expressed on the surface of infected cells where it forms pentameric ion channels (Gan et al. 2012) and is thought to function in delaying apoptosis of infected cells by inhibiting TNF-alpha signaling (Fuentes et al. 2007).
Where:
  m7G(5')pppAm-capped,polyadenylated SH mRNA (KT992094): with poly (A) tail [cytosol] at 4629, 5'-end (N7-methyl 5'-triphospho-guanosine)-(2'-O-methyl-adenosine)(2−) residue at 4220
References, PMID: 2649692, 17494063, 22621926
Follows, from another pathway: Polyadenylation of respiratory syncytial virus subgenomic positive-sense mRNAs (in Respiratory syncytial virus genome transcription)
Leads on, in another pathway, to: Nascent SH localizes to Golgi membrane (in Maturation of hRSV A proteins)

(8) G mRNA is translated into membrane-bound G protein
m7G(5')pppAm-capped,polyadenylated G mRNA (KT992094) [cytosol] => Nascent G [endoplasmic reticulum membrane]
Human respiratory syncytial virus (hRSV) glycoprotein (G) mRNA contains two initiation codons (AUG) (Roberts et al. 1994). When translation is started from the first AUG, the resulting G protein variant of 298 amino acids possesses a transmembrane domain (Roberts et al. 1994) and initially localizes to the endoplasmic reticulum (Ding et al. 1987). For review, please refer to Anderson et al. 2021.
References, PMID: 34372490, 3113070, 8207828
Follows, from another pathway: Polyadenylation of respiratory syncytial virus subgenomic positive-sense mRNAs (in Respiratory syncytial virus genome transcription)
Leads on, in another pathway, to: Nascent G signal peptide is cleaved at ER membrane (in Maturation of hRSV A proteins)

(9) NS2 (1B) mRNA is translated into protein NS2
m7G(5')pppAm-capped,polyadenylated 1B mRNA (KT992094) => 1B
Takes place in: cytosol
1B (NS2) mRNA is translated into 1B (NS2) (nonstructural protein 2) protein of 124 amino acids and molecular weight of ~11 kDa (Venkatesan et al. 1983; Collins and Wertz 1985; Evans et al. 1996)
Where:
  m7G(5')pppAm-capped,polyadenylated 1B mRNA (KT992094): with poly (A) tail [cytosol] at 1098, 5'-end (N7-methyl 5'-triphospho-guanosine)-(2'-O-methyl-adenosine)(2−) residue at 596
References, PMID: 2998021, 6572388, 8864205
Follows, from another pathway: Polyadenylation of respiratory syncytial virus subgenomic positive-sense mRNAs (in Respiratory syncytial virus genome transcription)
Leads on, in another pathway, to: NS2 (1B) forms a homodimer (in Maturation of hRSV A proteins); ISGylation of BECN1 (in RSV-host interactions); NS2 (1B) binds to MAP1B (in RSV-host interactions); NS1 (1C) binds to NS2 (1B) (in Maturation of hRSV A proteins)

(10) SH mRNA is translated into protein SHt
m7G(5')pppAm-capped,polyadenylated SH mRNA (KT992094) [cytosol] => SHt [endoplasmic reticulum membrane]
The SH mRNA of the respiratory syncytial virus (RSV) contains two translation initiation codons. Initiation of translation from the AUG codon more distal from the 5' terminus of the mRNA produces the truncated alternative of the small hydrophobic protein (SHt). SHt is only produced in small amounts, appears to localize to the membrane of the rough endoplasmic reticulum, and is not detectable on the surface of infected cells (Olmstedt and Collins, 1989). SHt protein can likely oligomerize (Collins and Mottet 1993). The function of the SHt isoform is unknown.
References, PMID: 2649692, 8336126
Follows, from another pathway: Polyadenylation of respiratory syncytial virus subgenomic positive-sense mRNAs (in Respiratory syncytial virus genome transcription)

(11) P mRNA is translated into protein P
m7G(5')pppAm-capped,polyadenylated P mRNA (KT992094) => Nascent P
Takes place in: cytosol
P mRNA is translated into nascent P (phosphoprotein) protein (Huang and Wertz 1983; Venkatesan et al. 1983) of 241 amino acids and a predicted molecular weight of 27 kDa (Satake et al. 1984).
Where:
  m7G(5')pppAm-capped,polyadenylated P mRNA (KT992094): with poly (A) tail [cytosol] at 3243, 5'-end (N7-methyl 5'-triphospho-guanosine)-(2'-O-methyl-adenosine)(2−) residue at 2330
References, PMID: 6572388, 6548527, 6682456
Follows, from another pathway: Polyadenylation of respiratory syncytial virus subgenomic positive-sense mRNAs (in Respiratory syncytial virus genome transcription)
Leads on, in another pathway, to: P protein oligomerizes (in Maturation of hRSV A proteins); CK2 phosphorylates nascent P (in Maturation of hRSV A proteins)

(12) F mRNA is translated into nascent protein F
m7G(5')pppAm-capped,polyadenylated F mRNA (KT992094) [cytosol] => Nascent F [endoplasmic reticulum membrane]
F mRNA is translated into fusion glycoprotein F which, in its nascent form, consists of 574 amino acid residues and contains a large proportion of hydrophobic residues (Elango et al. 1985).
Where:
  m7G(5')pppAm-capped,polyadenylated F mRNA (KT992094): with poly (A) tail [cytosol] at 7551, 7-methylguanosine 5'-triphosphate(2−) group at 5649
References, PMID: 2987829
Follows, from another pathway: Polyadenylation of respiratory syncytial virus subgenomic positive-sense mRNAs (in Respiratory syncytial virus genome transcription)
Leads on, in another pathway, to: Nascent F signal peptide is cleaved at ER membrane (in Maturation of hRSV A proteins)

(13) NS1 (1C) mRNA is translated into protein NS1 (1C)
m7G(5')pppAm-capped,polyadenylated 1C mRNA (KT992094) => 1C
Takes place in: cytosol
1C (NS1) mRNA is translated into 1C (NS1) (nonstructural protein 1) protein of 139 amino acids and the molecular weight of ~14 kDa (Collins and Wertz 1985; Evans et al. 1996)
Where:
  m7G(5')pppAm-capped,polyadenylated 1C mRNA (KT992094): with poly (A) tail [cytosol] at 576, 5'-end (N7-methyl 5'-triphospho-guanosine)-(2'-O-methyl-adenosine)(2−) residue at 45
References, PMID: 2998021, 8864205
Follows, from another pathway: Polyadenylation of respiratory syncytial virus subgenomic positive-sense mRNAs (in Respiratory syncytial virus genome transcription)
Leads on, in another pathway, to: NS1 (1C) localizes to nucleus (in Maturation of hRSV A proteins); Association of NS1 (1C) with Cul5 and SCF (in Evasion by RSV of host interferon responses); NS1 (1C) binds to NS2 (1B) (in Maturation of hRSV A proteins)

Members (0): 
Human respiratory syncytial virus A genes: KT992094
Human respiratory syncytial virus A2 genes: 1B, 1C, F, G, L, M, M2-1, M2-2, N, P, SH